6',7'-dihydroxybergamottin
Rattus norvegicus, Comparative Toxicogenomics Database, MeSH C104774

6',7'-dihydroxybergamottin results in decreased activity of protein:
- Cyp1a1 (PMID 27444380)
